heme b biosynthesis V (aerobic)

Organism: Escherichia coli K-12 MG1655
Source: EcoCyc 27.1

Reaction steps:
1. 4 H+ + uroporphyrinogen-III => 4 CO2 + coproporphyrinogen III (EC 4.1.1.37; UROGENDECARBOX-RXN)
   enzyme: uroporphyrinogen decarboxylase, encoded by hemE (b3997); evidence: experimental, PMID 1104578
2. coproporphyrinogen III + oxygen + 2 H+ => protoporphyrinogen IX + 2 CO2 + 2 H2O (EC 1.3.3.3; RXN0-1461)
   enzyme: coproporphyrinogen III oxidase, encoded by hemF (b2436); cofactors: Mn2+; inhibited by protoporphyrin IX; Km coproporphyrinogen III 3.1 µM, coproporphyrinogen III 2.6 µM; kcat coproporphyrinogen III 0.003 /s; evidence: experimental, PMID 12975365, 13129604. Note: The Ki for the mixed inhibition by protoporphyrin IX is 6 µM [PMID 12975365].
3. 3 ubiquinone + protoporphyrinogen IX [in] => 3 ubiquinol + protoporphyrin IX [in] (EC 1.3.5.3; RXN-21483; location: inner membrane (sensu Gram-negative Bacteria))
   enzyme: protoporphyrinogen oxidase, encoded by hemG (b3850); evidence: experimental, PMID 7916647, 788792, 20484676
4. protoporphyrin IX + Fe2+ <=> ferroheme b + 2 H+ (EC 4.98.1.1; PROTOHEMEFERROCHELAT-RXN; location: periplasmic space (sensu Gram-negative Bacteria), cytosol)
   enzyme: deferrochelatase, encoded by yfeX (b2431); evidence: experimental, PMID 19564607. Note: The Kd for hemin is 3.9 nM, and the Kd for protoporphyrin IX is 4.8 nM [PMID 19564607].
   enzyme: deferrochelatase, encoded by efeB (b1019); evidence: experimental, PMID 19564607
   enzyme: ferrochelatase, encoded by hemH (b0475); evidence: experimental, PMID 4568262, 8458858, 8056770

Genes (6): hemE, hemF, hemG, yfeX, efeB, hemH

Identifier: HEME-BIOSYNTHESIS-II-1
Pathway class: Heme b Biosynthesis
Part of: superpathway of heme b biosynthesis from uroporphyrinogen-III
Linked pathways: ferroheme b -> ferroheme b + (2E,6E)-farnesyl diphosphate + H2O => ferroheme o + diphosphate -> heme b + hydrogen peroxide => heme d; uroporphyrinogen-III -> tetrapyrrole biosynthesis I (from glutamate)
Evidence: experimental
References: PMID 13680202, 12177321

Summary:
General Background

In prokaryotes and eukaryotes, heme (protoheme IX, protoheme, heme b) is an iron-containing prosthetic group found in many essential proteins including cytochromes and heme-containing globins. In addition to its role in oxidative metabolism, heme also functions as a regulatory molecule in transcription, translation, protein targeting, protein stability, and cellular differentiation. Heme is a porphyrin member of the cyclic tetrapyrroles. Even though it is biosynthesized as protoheme IX, different derivatives of protoheme IX can be formed that differ in modifications to the porphyrin ring, including the way it is bound to the protein, such as heme o, heme a, heme c, and heme d.

In various organisms, important branch points within the heme biosynthetic pathway lead to the biosynthesis of other important compounds such as vitamin B12 (cobalamin) (see MetaCyc pathway adenosylcobalamin biosynthesis II (aerobic)), coenzyme F430 (see MetaCyc pathway factor 430 biosynthesis), siroheme (see EcoCyc pathway siroheme biosynthesis), heme D (see EcoCyc reaction heme b + hydrogen peroxide => heme d), and bacteriochlorophyll (see MetaCyc pathway 3,8-divinyl-chlorophyllide a biosynthesis I (aerobic, light-dependent)).

In Escherichia coli, heme biosynthesis begins with L-glutamate and proceeds through 5-amino-levulinate (the universal tetrapyrrole precursor) to uroporphyrinogen III as shown in the tetrapyrrole biosynthesis I (from glutamate) pathway. Uroporphyrinogen III is converted to protoheme IX in the pathway shown here. Subsequent reactions that produce heme o and heme d are shown in the reaction links. In E. coli, hemes c, d, and o function as the prosthetic groups for c-type cytochromes, cytochrome bd, and cytochrome bo, respectively. The c-type cytochromes are synthesized only anaerobically in the presence of nitrogenous electron acceptors. Cytochrome bd and cytochrome bo are O2-reducing terminal oxidase complexes. 

Although regulation of heme biosynthesis is not well studied in E. coli, evidence suggests that the cellular level of free protoheme IX controls the rate of heme synthesis at the level of formation of glutamate-1-semialdehyde by glutamyl-tRNA reductase encoded by hemA (see EcoCyc pathway tetrapyrrole biosynthesis I (from glutamate)).

Review: Beale, S.I. (2007) "Biosynthesis of Hemes" EcoSal 3.6.3.11 

Reviews: [PMID 13680202, 12177321, 16093570, 19721088, 20506125]

About This Pathway

The pathway shown here from uroporphyrinogen III to protoheme IX is a segment of the overall heme biosynthetic pathway. The pathway links at the beginning and end of this pathway show the preceding and succeeding steps. This pathway describes the aerobic route for protoheme IX biosynthesis. It involves the enzyme coproporphyrinogen III oxidase (HemF), which requires molecular oxygen for the conversion of coproporphyrinogen III to protoporphyrinogen IX.

In this pathway the four acetate groups of uroporphyrinogen III are sequentially decarboxylated, and the methyl groups from these four acetates remain in coproporphyrinogen III. Two propionate groups at positions 3 and 8 of coproporphyrinogen III are oxidatively decarboxylated to vinyl groups by the O2-requiring HemF, producing protoporphyrinogen IX [PMID 12975365]. In the facultatively aerobic E. coli and Salmonella enterica subsp. enterica serovar Typhimurium, an O2-independent enzyme, coproporphyrinogen dehydrogenase (HemN) can function under anaerobic conditions. HemN contains an O2-sensitive iron-sulfur cluster [PMID 14633981] (see pathway heme b biosynthesis II (oxygen-independent)).

In the next step, six electrons are removed from protoporphyrinogen IX by a membrane-associated oxidase (HemG), forming protoporphyrin IX. In E. coli under aerobic conditions, this enzyme uses ubiquinone as electron acceptor coupled to cytochrome—ubiquinol oxidases with oxygen as the final electron acceptor, while under anaerobic conditions, oxidation is coupled to the reduction of nitrate or fumarate [PMID 20484676]. The final step forming heme (protoheme IX) is catalyzed by ferrochelatase, which inserts Fe2+ into protoporphyrin IX. 

Review: Beale, S.I. (2007) "Biosynthesis of Hemes" EcoSal 3.6.3.11
